Protein: Tbc1d1 (TBC1 domain family member 1)
Organism: Rattus norvegicus
Source: PhosphoSitePlus regulatory sites
Protein type: DEUBIQUITINASE; GAP; GAP, Rab; Ubiquitin-specific protease
UniProt: D4AC16

Modified sites with a known effect (1):
- S231 phosphorylation: RPMRKSFsQPGLRSL | process: signaling pathway regulation | note: AMPK/TBC1D1 signaling; Insulin signaling | PMID 38701557
